Complex: Respiratory chain complex I, mitochondrial
Species: Bos taurus
Database: CORUM
Description: Complex I is the first multiprotein complex of the OXPHOS system and participates in the formation of a proton gradient across the inner mitochondrial membrane coupled to transfer of electrons from NADH to ubiquinone.
Synonyms: NADH:ubiquinone oxidoreductase (EC 1.6.5.3)
Functions: hydrogen transport; respiratory electron transport chain; mitochondrial inner membrane; oxidative phosphorylation; aerobic respiration
Cell line: heart muscle
Purification: chromatography technologies; molecular sieving
Reference: PMID 12644575

Subunits (45):
- NDUFB6 (NADH:ubiquinone oxidoreductase subunit B6): NADH dehydrogenase [ubiquinone] 1 beta subcomplex subunit 6
- NDUFS6 (NADH:ubiquinone oxidoreductase subunit S6): NADH dehydrogenase [ubiquinone] iron-sulfur protein 6, mitochondrial
- NDUFA13 (NADH:ubiquinone oxidoreductase subunit A13): NADH dehydrogenase [ubiquinone] 1 alpha subcomplex subunit 13
- NDUFA12 (NADH:ubiquinone oxidoreductase subunit A12): NADH dehydrogenase [ubiquinone] 1 alpha subcomplex subunit 12
- NDUFA3 (NADH:ubiquinone oxidoreductase subunit A3): NADH dehydrogenase [ubiquinone] 1 alpha subcomplex subunit 3
- NDUFA1 (NADH:ubiquinone oxidoreductase subunit A1): NADH dehydrogenase [ubiquinone] 1 alpha subcomplex subunit 1
- NDUFB11 (NADH:ubiquinone oxidoreductase subunit B11): NADH dehydrogenase [ubiquinone] 1 beta subcomplex subunit 11, mitochondrial
- ND4L (NADH dehydrogenase subunit 4L): NADH-ubiquinone oxidoreductase chain 4L
- NDUFV1 (NADH:ubiquinone oxidoreductase core subunit V1): NADH dehydrogenase [ubiquinone] flavoprotein 1, mitochondrial
- NDUFC1 (NADH:ubiquinone oxidoreductase subunit C1): NADH dehydrogenase [ubiquinone] 1 subunit C1, mitochondrial
- COXFA4 (cytochrome c oxidase associated subunit FA4): Cytochrome c oxidase subunit NDUFA4
- NDUFA2 (NADH:ubiquinone oxidoreductase subunit A2): NADH dehydrogenase [ubiquinone] 1 alpha subcomplex subunit 2
- NDUFA5 (NADH:ubiquinone oxidoreductase subunit A5): NADH dehydrogenase [ubiquinone] 1 alpha subcomplex subunit 5
- NDUFA7 (NADH:ubiquinone oxidoreductase subunit A7): NADH dehydrogenase [ubiquinone] 1 alpha subcomplex subunit 7
- ND4 (NADH dehydrogenase subunit 4): NADH-ubiquinone oxidoreductase chain 4
- NDUFA8 (NADH:ubiquinone oxidoreductase subunit A8): NADH dehydrogenase [ubiquinone] 1 alpha subcomplex subunit 8
- NDUFS4 (NADH:ubiquinone oxidoreductase subunit S4): NADH dehydrogenase [ubiquinone] iron-sulfur protein 4, mitochondrial
- MT-ND5: NADH-ubiquinone oxidoreductase chain 5
- ND6 (NADH dehydrogenase subunit 6): NADH-ubiquinone oxidoreductase chain 6
- NDUFA11 (NADH:ubiquinone oxidoreductase subunit A11): NADH dehydrogenase [ubiquinone] 1 alpha subcomplex subunit 11
- NDUFAB1 (NADH:ubiquinone oxidoreductase subunit AB1): Acyl carrier protein, mitochondrial
- NDUFS8 (NADH:ubiquinone oxidoreductase core subunit S8): NADH dehydrogenase [ubiquinone] iron-sulfur protein 8, mitochondrial
- NDUFA9 (NADH:ubiquinone oxidoreductase subunit A9): NADH dehydrogenase [ubiquinone] 1 alpha subcomplex subunit 9, mitochondrial
- NDUFB8 (NADH:ubiquinone oxidoreductase subunit B8): NADH dehydrogenase [ubiquinone] 1 beta subcomplex subunit 8, mitochondrial
- NDUFS3 (NADH:ubiquinone oxidoreductase core subunit S3): NADH dehydrogenase [ubiquinone] iron-sulfur protein 3, mitochondrial
- NDUFA10 (NADH:ubiquinone oxidoreductase subunit A10): NADH dehydrogenase [ubiquinone] 1 alpha subcomplex subunit 10, mitochondrial
- NDUFB5 (NADH:ubiquinone oxidoreductase subunit B5): NADH dehydrogenase [ubiquinone] 1 beta subcomplex subunit 5, mitochondrial
- NDUFB3 (NADH:ubiquinone oxidoreductase subunit B3): NADH dehydrogenase [ubiquinone] 1 beta subcomplex subunit 3
- ND3 (NADH dehydrogenase subunit 3): NADH-ubiquinone oxidoreductase chain 3
- NDUFV2 (NADH:ubiquinone oxidoreductase core subunit V2): NADH dehydrogenase [ubiquinone] flavoprotein 2, mitochondrial
- NDUFB1 (NADH:ubiquinone oxidoreductase subunit B1): NADH dehydrogenase [ubiquinone] 1 beta subcomplex subunit 1
- ND2 (NADH dehydrogenase subunit 2): NADH-ubiquinone oxidoreductase chain 2
- NDUFB7 (NADH:ubiquinone oxidoreductase subunit B7): NADH dehydrogenase [ubiquinone] 1 beta subcomplex subunit 7
- NDUFB2 (NADH:ubiquinone oxidoreductase subunit B2): NADH dehydrogenase [ubiquinone] 1 beta subcomplex subunit 2, mitochondrial
- NDUFS2 (NADH:ubiquinone oxidoreductase core subunit S2): NADH dehydrogenase [ubiquinone] iron-sulfur protein 2, mitochondrial
- NDUFA6 (NADH:ubiquinone oxidoreductase subunit A6): NADH dehydrogenase [ubiquinone] 1 alpha subcomplex subunit 6
- NDUFS1 (NADH:ubiquinone oxidoreductase core subunit S1): NADH-ubiquinone oxidoreductase 75 kDa subunit, mitochondrial
- NDUFC2 (NADH:ubiquinone oxidoreductase subunit C2): NADH dehydrogenase [ubiquinone] 1 subunit C2
- NDUFB10 (NADH:ubiquinone oxidoreductase subunit B10): NADH dehydrogenase [ubiquinone] 1 beta subcomplex subunit 10
- NDUFB9 (NADH:ubiquinone oxidoreductase subunit B9): NADH dehydrogenase [ubiquinone] 1 beta subcomplex subunit 9
- NDUFB4 (NADH:ubiquinone oxidoreductase subunit B4): NADH dehydrogenase [ubiquinone] 1 beta subcomplex subunit 4
- NDUFV3 (NADH:ubiquinone oxidoreductase subunit V3): NADH dehydrogenase [ubiquinone] flavoprotein 3, mitochondrial
- NDUFS7 (NADH:ubiquinone oxidoreductase core subunit S7): NADH dehydrogenase [ubiquinone] iron-sulfur protein 7, mitochondrial
- NDUFS5 (NADH:ubiquinone oxidoreductase subunit S5): NADH dehydrogenase [ubiquinone] iron-sulfur protein 5
- MT-ND1: NADH-ubiquinone oxidoreductase chain 1
